iIS312_Amastigote: *Pentose and Glucuronate Interconversions
Organism: Trypanosoma cruzi Dm28c
1 reaction and 1 gene.

1. L-ribulokinase (L-ribulose)
   ATP C10H12N5O13P3 + L-Ribulose -> ADP C10H12N5O10P2 + H+ + L-Ribulose 5-phosphate  (peroxisome/glyoxysome)
   Genes: TCDM_01240